Reaction: diphosphate (MNXM11) + alpha-terpinene (MNXM5055) = neryl diphosphate (MNXM1580)
Mass and charge balanced.
Compounds:
- diphosphate (MNXM11; chebi:33019), HO7P2, charge -3, SMILES [H]OP(=O)([O-])OP(=O)([O-])[O-]
- alpha-terpinene (MNXM5055; chebi:10334), C10H16, charge 0, SMILES CC1=CC=C(C(C)C)CC1
- neryl diphosphate (MNXM1580; chebi:57665), C10H17O7P2, charge -3, SMILES CC(C)=CCC/C(C)=C\COP(=O)([O-])OP(=O)([O-])[O-]

The same reaction in each source database:
- MetaCyc: neryl diphosphate => alpha-terpinene + diphosphate
- ModelSEED: Neryl diphosphate = PPi + H+ + alpha-Terpinene

Names: RXN-11279.c

Source identifiers: MetaCyc RXN-11279, ModelSEED rxn21604
MetaNetX MNXR116828
